Naphthoquinones
Homo sapiens, Comparative Toxicogenomics Database, MeSH D009285

Naphthoquinones results in increased expression of mRNA:
- ABHD3, ACTRT3, ACY3, ACYP1, ADH4, ADM, ADRA1A, ALAS1, ANAPC16, ANKRD11, AP4M1, APOL6, APPBP2, ARID4A, ARK2N, ARL5B, ARRDC3, ASAP1, ASPH, ATF3, ATM, ATOSA, ATP1B2, ATP8B1, AVIL, BACH1, BAG3, BAZ2A, BAZ2B, BBC3, BCL6, BRAP, BRF2, BTG1, C17orf67, C1orf54, C4orf33, C5AR1, CACNA1G, CAMTA1, CCDC152, CCDC174, CCND2, CCNG2, CD55, CD69, CDKN1A, CELF2, CELF6, CELSR3, CEP68, CGAS, CHAC1, CHD2, CHN2, CHORDC1, CITED2, CLGN, CLIC4, CLIP4, CLK1, CNTNAP4, CPEB3, CPEB4, CPS1, CREBRF, CRTAM, CSRNP2, CTH, CXCL2, CXCL3, CXCL8, CYTIP, DAND5, DCAKD, DDIT3, DDIT4, DEDD, DEDD2, DNAJA1, DNAJA4, DNAJB1, DNAJB6, DNAJB9, DNAJC5B, DRC3, DUSP1, DUSP16, DUSP5, EFNB2, EGR1, EID3, EIF1, EIF5, EIF5A2, ELF3, ELF5, ENC1, EOMES, ERO1B, ETV3, EXOSC6, FAM228A, FAS, FBXO30, FBXO8, FKBP4, FMNL2, FOS, FTH1, FUT3, FXR1, GADD45A, GADD45B, GALM, GBP3, GCLM, GCNA, GDF15, GLUL, GOT1L1, GPR63, GREB1, GUCY2D, H2BC10, H2BC3, H3C2, H4C2, HAPSTR1, HBP1, HCAR3, HERPUD1, HES1, HLA-DMB, HMGCS1, HMOX1, HOXD11, HSH2D, HSP90AA1, HSPA13, HSPA1A, HSPA4L, HSPA6, HSPB1, HSPH1, HYMAI, IER3, IER5, IGSF22, IL2RB (PMID 23811387)
- IL6, INHBE, ISL2, JUN, KATNAL1, KCNA1, KCNJ14, KCNJ15, KDM6A, KDM7A, KIAA0513, KLF5, KLHL24, KLHL25, KLKB1, LATS2, LCORL, LDLR, LINC00304, LSM11, MACO1, MALAT1, MAP1LC3B, MARCO, MBNL2, MITF, MLLT11, MMP28, MTA1, MTMR2, MTMR6, MXD1, MYO1C, NAA50, NAMPT, NCOA3, NEAT1, NFIL3, NFKBIB, NFKBIZ, NLRP12, NOX1, NR4A2, NUMBL, NUPR1, ORC6, OTUD1, OTUD7B, OTULIN, PALLD, PART1, PDE4C, PGM2L1, PIK3CA, PLAAT4, PLAC8L1, PLIN2, PMAIP1, PNPLA2, PPARD, PPFIBP1, PPM1M, PPP1R15A, PPP1R3F, PPP4R4, PRKACB, PRNP, PRRT2, PSAT1, PTGDR2, PTGS2, PYCR1, QNG1, RAB11B, RAPGEF2, RBAK, RGS16, RGS2, RHEBL1, RIT1, RNF41, RUNDC3B, SAMD4A, SCML1, SEL1L3, SEPSECS, SERPINE1, SERPINH1, SESN2, SETD5, SFTPB, SH2D3A, SHC4, SLC25A34, SLC30A1, SLC33A1, SLC37A3, SLC38A2, SLC3A2, SLC7A11, SMAD7, SMG7, SNX16, SOCS3, SPSB1, SPTA1, SRPK2, SRXN1, STARD9, STIP1, STX11, STX5, STYK1, SUGCT, TAOK2, TCF7L2, TDO2, TEPSIN, TES, TFDP1, TGFB1I1, TGM4, TLE1, TM2D2, TMEM107, TMEM174, TNF, TNFAIP6, TNFRSF18, TNFSF9, TNS1, TRA2B, TREM1, TRIB1, TRIB3, TRIM62, TRMT10A, TSC22D2, TSC22D3, TUBE1, TUFT1, TXNRD1, UACA, UBC, UBXN1, UBXN7, ULBP2, VEGFA, VLDLR, WDR48 (PMID 23811387)
- WDR5B, XAF1, YES1, YPEL2, YTHDC2, ZBTB24, ZBTB43, ZBTB44, ZC3H6, ZC3HAV1, ZCCHC8, ZFAND2A, ZFX, ZMYM2, ZMYM5, ZNF222, ZNF473, ZNF554, ZNF611, ZNF654, ZNF697, ZNF93 (PMID 23811387)

Naphthoquinones results in decreased expression of mRNA:
- ATF3, DDIT3, JUN, PMAIP1, PPP1R15A, TNF (PMID 23811387)

Naphthoquinones results in increased expression of protein:
- ATF3, DDIT3, PMAIP1, TNF (PMID 23811387)

Naphthoquinones affects the localization of protein:
- CYCS (PMID 23811387)
- NFE2L2 (PMID 20695460)

Naphthoquinones results in decreased expression of protein:
- BCL2L1 (PMID 23811387)

Naphthoquinones results in increased expression of protein modified form:
- BID (PMID 23811387)

Naphthoquinones results in increased activity of protein:
- CASP3 (PMID 20695460)

Interactions in context:
- [Naphthoquinones co-treated with necrostatin-1] results in increased expression of BID protein modified form (PMID 23811387)
- [Naphthoquinones co-treated with necrostatin-1] results in increased cleavage of and results in increased activity of CASP3 protein (PMID 23811387)
- Naphthoquinones results in increased cleavage of and results in increased activity of CASP3 protein (PMID 23811387)
- [LGALS1 protein binds to Naphthoquinones] which results in increased expression of HMOX1 mRNA (PMID 20695460)
- LGALS1 protein binds to Naphthoquinones (PMID 20695460)
- [LGALS1 protein binds to Naphthoquinones] which results in increased abundance of Reactive Oxygen Species (PMID 20695460)
- [Naphthoquinones co-treated with necrostatin-1] results in increased expression of PMAIP1 protein (PMID 23811387)
